MNXR123970: homocystine:proton symport

Reaction: PMF [side 1] + L,L-homocystine [side 1] = PMF [side 2] + L,L-homocystine [side 2]
Mass and charge balanced. Transport between compartments.
Compounds:
- PMF (MNXM01; mnx:PMF), H, charge 1, SMILES [H+]
- L,L-homocystine (MNXM734834; chebi:140613), C8H16N2O4S2, charge 0, SMILES [NH3+][C@@H](CCSSCC[C@H]([NH3+])C(=O)[O-])C(=O)[O-]

The same reaction in each source database:
- MetaCyc TRANS-RXN-286 (homocystine:proton symport): L,L-homocystine [outside] + H+ [outside] <=> L,L-homocystine [inside] + H+ [inside]
- ModelSEED rxn48166 (homocystine:proton symport): H+ [outside] + Homocystine [outside] = H+ [inside] + Homocystine [inside]
